tRNAPhe-Containing-methylwyosine-37 (cpd37240) in ModelSEED biochemistry

formula C15H17N5O11P2R2, charge -2; SMILES *OP(=O)([O-])OC[C@H]1O[C@@H](n2cnc3c(=O)n4c(C)c(C)nc4n(C)c32)[C@H](O)[C@@H]1OP(=O)([O-])O*

Synonyms: 7-methylwyosine37 in tRNAPhe; mimG37 in tRNAPhe

MetaCyc tRNAPhe-Containing-methylwyosine-37

Formed in:
- S-Adenosyl-L-methionine + tRNAPhe-Containing-isowyosine-37 <=> S-Adenosyl-homocysteine + H+ + tRNAPhe-Containing-methylwyosine-37 (rxn41479)
- S-Adenosyl-L-methionine + tRNAPhe-Containing-wyosine-37 <=> S-Adenosyl-homocysteine + H+ + tRNAPhe-Containing-methylwyosine-37 (rxn47221)